Organism: Capnocytophaga ochracea (strain ATCC 27872 / DSM 7271 / CCUG 9716 / JCM 12966 / NCTC 12371 / SS31 / VPI 2845) (Bacteroides ochraceus)

Member: Cysteate synthase, gene capA (Coch_1829), UniProt C7M8J5, EC 2.5.1.76
  O-phospho-L-serine + sulfite + H(+) => L-cysteate + phosphate [RHEA:26486] PMID:35414181
  Cofactors: pyridoxal 5'-phosphate
  Evidence for the pathway: curator inference (PMID:35414181)
Member: Cysteate-C-fatty acyltransferase, gene capB (Coch_1830), UniProt C7M8J6, EC 2.3.1.-
  isopentadecanoyl-CoA + L-cysteate + H(+) => 3-oxocapnine + CO2 + CoA [RHEA:81571] PMID:35414181
  Cofactors: pyridoxal 5'-phosphate
  Evidence for the pathway: curator inference (PMID:35414181)

Pathway: Lipid metabolism in Capnocytophaga ochracea (strain ATCC 27872 / DSM 7271 / CCUG 9716 / JCM 12966 / NCTC 12371 / SS31 / VPI 2845) (Bacteroides ochraceus).
